Organism: Pseudomonas aeruginosa PAO1
Source: PAMDB

## Proteins
probable ATP-binding component of ABC transporter (PA3314); Phosphoserine aminotransferase (serC, PA3167)

## Metabolites
Adenosine diphosphate; Coenzyme A; Phosphate; NADH; L-Serine; Carbon dioxide; Oxoglutaric acid; Water; Pyruvic acid; 2-Aminoacrylic acid; Ammonium; Hydrogen Ion; Adenosine triphosphate; 3-Phosphoglyceric acid; NAD; Phosphohydroxypyruvic acid; Acetyl-CoA; L-Glutamic acid

Pathway: serine biosynthesis and metabolism